Pathway figure: The “Other” subfamily in DDR and repair
Paper: The role of HECT-type E3 ubiquitin ligases in DNA damage response and repair. Sara Giovannini, et al. Cell Death Discov. 2026;12(NA). PMC12847987, F5
Candidate Homo sapiens genes, from OCR of the figure and alias matching: AREL1, HTRA2, HUWE1, HDAC2, CDC6, G2E3, PARP1, SSB, TRIP12, H2AX, BRCA1, RNF168, NEIL1, ATMIN, UBR5, TXNIP

Caption: A AREL1 promotes the ubiquitination and subsequent proteasomal degradation of pro-apoptotic factors, including IAP, SMAC, HtrA2, and ARTS. B HUWE1 targets and destabilizes key oncoproteins such as Dishevelled and C-Myc. It concurrently confers apoptotic sensitivity through its ubiquitin ligase activity on Mcl-1, HDAC2, and Cdc6. Its role in DNA integrity maintenance is highlighted by its interaction with H2AX and BRCA1 in HR repair, and its regulatory effect on NEIL1 in BER. C G2E3 is necessary for an efficient DDR signaling and regulation of mitosis. D TRIP12 significantly influences SSBs repair by modulating the stability or activity of PARP1, while its regulatory impact on ARF underscores its contribution to appropriate cell cycle transitions. Acting on RNF168, TRIP12 also regulates the recruitment of DSBs repair factors. E Additionally, to TRIP12, UBR5 regulates RNF168. UBR5 is involved in DDR, facilitating DNA repair upon replication stress or oxidative stress. It interacts with ATMIN and influences 53BP1 localization for initiating NHEJ. Finally, UBR5 regulates the oxidative stress response through its effect on TXNIP. Arrows indicate activation or promotion of the pathway, while blunt lines denote inhibition
